PDE7B (Homo sapiens): relations recorded in KEGG
Pathway Commons derived these pairs by rule from the database's reactions. Any PMIDs belong to those reactions, and may not test the pair.

PDE7B catalyses a step that precedes the step catalysed by ACSL4 [PMID 8884271, 9210593, 9419816, 10725373, 10872825, 10906126 and 14 more]; ACSM5; ACSS2; ADPGK; ASNS; ASS1; CARNS1; FBP1; HLCS; LIPT1; NADSYN1; PPCS; SEPHS1; SLC27A5.